A human network variation map (an asterisk marks a variant)

[Members]
* Androgen receptor signaling pathway (N00083): (T,DHT) -> AR => KLK3
* Amplified AR to androgen receptor signaling pathway (N00084): (T,DHT) -> AR* => KLK3
* Mutation-activated AR to androgen receptor signaling pathway (N00085): (T,DHT,E2,P4,FLUT,DHA,A4,F,E) -> AR* => KLK3
* Nuclear-initiated estrogen signaling pathway (N00286): E2 -> ((ESR1/2)+(NCOA1/2/3)) => (BCL2,EBAG9,KRT19,CTSD,TFF1,PGR)
* ESR1-positive to nuclear-initiated estrogen signaling pathway (N00287): E2 -> (ESR*+(NCOA3,NCOA1)) => (CCND1,MYC)
* E2 to nuclear-initiated estrogen signaling pathway (N01364): E2 -> ESR1/2 => (EGF,FGF9,DLL)
* Nuclear-initiated progesterone signaling pathway (N01362): P4 -> PGR => (CCND1,TNFSF11,WNT4,CXCL12)
* P4/MPA to nuclear-initiated progesterone signaling pathway (N01363): (P4,MPA) -> PGR => (WNT1,NOTCH2,JAG1)
* AhR signaling pathway (N00317): KA -> (AHR+ARNT) => (IL6,IL22,PTGS2,VEGFA,CYP1A1,CYP1B1)
* TCDD to Ahr signaling pathway (N01365): TCDD -> (AHR+ARNT) => (CYP1A1,CYP1B1,GST)
* BaP to Ahr signaling pathway (N01366): BaP -> (AHR+ARNT) => (CYP1A1,CYP1B1)
* PCB to Ahr signaling pathway (N01367): PCB -> (AHR+ARNT) => (CYP1A1,CYP1B1)
* HCB to Ahr signaling pathway (N01368): HCB -> (AHR+ARNT) => CYP1A1

This map is Nuclear receptor signaling (cancer).
KEGG network variation map nt06227, Homo sapiens
Category: Disease view; Cancer signaling
